# flagellin type B flagellar filament protein (fliC, PA1092)

Organism: Pseudomonas aeruginosa PAO1
Location: Outer Membrane Vesicle
General function: movement of cell or subcellular component, bacterial-type flagellum organization, bacterial-type flagellum-dependent cell motility, bacterial-type flagellum-dependent cell motility
Specific function: structural molecule activity

## Gene Ontology
Component: bacterial-type flagellum; bacterial-type flagellum filament
Function: structural molecule activity
Process: movement of cell or subcellular component; bacterial-type flagellum organization; bacterial-type flagellum-dependent cell motility; bacterial-type flagellum-dependent cell motility